Reaction: H2O + Acetylthiocholine <-> Acetate + Thiocholine (SABIO-RK) (part 1 of 2)
MetaNetX Reaction: MNXR133549

Dictyocaulus viviparus: acetylcholinesterase (EC 3.1.1.7), sace-1 (Q6QDP5). Source: Cloning and expression of two secretory acetylcholinesterases from the bovine lungworm, Dictyocaulus viviparus (PMID 14599668).
  - H2O + Acetylthiocholine => Acetate + Thiocholine; rate law Substrate inhibition; recombinant; pH 7, 20 °C; Km(Acetylthiocholine) 0.00011 ± 1e-05 M, concentration(Acetylthiocholine) 0 to 0.001 M, Vmax 1.483e-07 ± 1.833e-08 mol/s
Dictyocaulus viviparus: acetylcholinesterase (EC 3.1.1.7), sace-2 (Q86GL7). Source: Cloning and expression of two secretory acetylcholinesterases from the bovine lungworm, Dictyocaulus viviparus (PMID 14599668).
  - H2O + Acetylthiocholine => Acetate + Thiocholine; rate law Substrate inhibition; recombinant; pH 7, 20 °C; Vmax 1.033e-07 ± 2e-08 mol/s, Km(Acetylthiocholine) 0.00011 ± 4e-05 M, concentration(Acetylthiocholine) 0 to 0.001 M
Electrophorus electricus: acetylcholinesterase (EC 3.1.1.7), ache (O42275). Source: Inactivation of acetylcholinesterase by 1-methyl-4-phenyl-1,2,3,6-tetrahydropyridine hydrochloride (PMID 14674691).
  - Acetylthiocholine + H2O => Acetate + Thiocholine; inhibited by 1-Methyl-4-phenyl-1,2,3,6-tetrahydropyridine; rate law Inhibition; pH 7.8, 25 °C; Vmax 0.000125 M s^-1, Ki(1-Methyl-4-phenyl-1,2,3,6-tetrahydropyridine) 0.00214 M, Km(Acetylthiocholine) 0.000216 M, specific enz. activity 8.334e-06 katal l^-1, concentration(1-Methyl-4-phenyl-1,2,3,6-tetrahydropyridine) 0 to 0.004 M
Homo sapiens: acetylcholinesterase (EC 3.1.1.7).
  - Acetylthiocholine + H2O => Thiocholine + Acetate; rate law Competitive inhibition; recombinant; pH 8, 27 °C; kcat 7000 s^-1, kcat/Km(Acetylthiocholine) 5.833e+07 M^-1 s^-1, Ki(Propidium) 1.4e-06 M, Km(Acetylthiocholine) 0.00012 M
  - H2O + Acetylthiocholine => Thiocholine + Acetate; rate law Competitive inhibition; recombinant; pH 8, 27 °C; kcat 7000 s^-1, Km(Acetylthiocholine) 0.00012 M, Ki(BW 284 C 51) 1e-08 M, kcat/Km(Acetylthiocholine) 5.833e+07 M^-1 s^-1
  - H2O + Acetylthiocholine => Acetate + Thiocholine; rate law Competitive inhibition; recombinant; pH 8, 27 °C; kcat 7000 s^-1, Ki(Hexamethonium) 0.0002 M, Km(Acetylthiocholine) 0.00012 M, kcat/Km(Acetylthiocholine) 5.833e+07 M^-1 s^-1
  - H2O + Acetylthiocholine => Acetate + Thiocholine; rate law Competitive inhibition; recombinant; pH 8, 27 °C; Km(Acetylthiocholine) 0.00012 M, kcat/Km(Acetylthiocholine) 5.833e+07 M^-1 s^-1, Ki(Edrophonium) 7.5e-07 M, kcat 7000 s^-1
  - H2O + Acetylthiocholine => Acetate + Thiocholine; rate law Michaelis-Menten; recombinant; pH 8, 27 °C; kcat 6167 ± 1667 s^-1, kcat/Km(Acetylthiocholine) 4.667e+07 ± 1.3e+07 M^-1 s^-1, Km(Acetylthiocholine) 0.00014 ± 5e-05 M, IC50(Edrophonium) 1.5e-06 M, IC50(Propidium) 1.5e-06 M, IC50(Decamethonium) 8.5e-06 M, IC50(BW 284 C 51) 5e-08 M
  - H2O + Acetylthiocholine => Thiocholine + Acetate; rate law Inhibition; pH 7.4; concentration(unknown compound) 7.5e-06 katal l^-1, concentration(Acetylthiocholine) 0.001 M, Ki(Tacrine) 6.9e-09 M
Homo sapiens: acetylcholinesterase (EC 3.1.1.7), ACHE (P22303). Source: Crystal structure of human carboxylesterase 1 complexed with the Alzheimer's drug tacrine: from binding promiscuity to selective inhibition (PMID 12725862).
  - H2O + Acetylthiocholine => Thiocholine + Acetate; tissue erythrocyte; inhibited by 6,9-Diamino-2-ethoxyacridine; rate law Inhibition; pH 7.4; concentration(Acetylthiocholine) 0.001 M, Ki(6,9-Diamino-2-ethoxyacridine) 4.9e-07 M, concentration(unknown compound) 7.5e-06 katal l^-1
  - H2O + Acetylthiocholine => Acetate + Thiocholine; tissue erythrocyte; inhibited by 9-Amino-6-chloro-2-methoxyacridine; rate law Inhibition; pH 7.4; Ki(9-Amino-6-chloro-2-methoxyacridine) 4.9e-08 M, concentration(Acetylthiocholine) 0.001 M, concentration(unknown compound) 7.5e-06 katal l^-1
Homo sapiens: acetylcholinesterase (EC 3.1.1.7), ACHE (P22303). Source: Substrate inhibition of acetylcholinesterase: residues affecting signal transduction from the surface to the catalytic center (PMID 1396557).
  - H2O + Acetylthiocholine => Thiocholine + Acetate; inhibited by Decamethonium, Propidium, BW 284 C 51, Edrophonium
  - Acetylthiocholine + H2O => Thiocholine + Acetate; inhibited by Edrophonium, Propidium, Decamethonium, BW 284 C 51
  - Acetylthiocholine + H2O => Thiocholine + Acetate; inhibited by Edrophonium, Decamethonium, BW 284 C 51, Propidium
  - H2O + Acetylthiocholine => Thiocholine + Acetate; inhibited by Decamethonium, BW 284 C 51, Propidium, Edrophonium
  - Acetylthiocholine + H2O => Acetate + Thiocholine; inhibited by BW 284 C 51, Edrophonium, Propidium, Decamethonium
  - Acetylthiocholine + H2O => Thiocholine + Acetate; inhibited by Decamethonium, Edrophonium, BW 284 C 51, Propidium
  - H2O + Acetylthiocholine => Thiocholine + Acetate; inhibited by Propidium, Edrophonium, BW 284 C 51, Decamethonium
  - H2O + Acetylthiocholine => Acetate + Thiocholine; inhibited by BW 284 C 51, Decamethonium, Propidium, Edrophonium
  values for wildtype, pH 8.0, 27.0 °C: Km(Acetylthiocholine) 0.00014 M, kcat(Acetylthiocholine) 6167 s^-1, kcat/Km(Acetylthiocholine) 4.667e+07 M^-1 s^-1
  values for mutant D74E, pH 8.0, 27.0 °C: Km(Acetylthiocholine) 0.0005 M, kcat(Acetylthiocholine) 7333 s^-1, kcat/Km(Acetylthiocholine) 1.467e+07 M^-1 s^-1
  values for mutant D74N, pH 8.0, 27.0 °C: Km(Acetylthiocholine) 0.00058 M, kcat(Acetylthiocholine) 4500 s^-1, kcat/Km(Acetylthiocholine) 7.667e+06 M^-1 s^-1
  values for mutant D74G, pH 8.0, 27.0 °C: Km(Acetylthiocholine) 0.00063 M, kcat(Acetylthiocholine) 6000 s^-1, kcat/Km(Acetylthiocholine) 9.5e+06 M^-1 s^-1
  values for mutant D74K, pH 8.0, 27.0 °C: Km(Acetylthiocholine) 0.0045 M, kcat(Acetylthiocholine) 5833 s^-1, kcat/Km(Acetylthiocholine) 1.333e+06 M^-1 s^-1
  values for mutant E202Q, pH 8.0, 27.0 °C: Km(Acetylthiocholine) 0.00035 M, kcat(Acetylthiocholine) 933.3 s^-1, kcat/Km(Acetylthiocholine) 2.667e+06 M^-1 s^-1
  values for mutant E202D, pH 8.0, 27.0 °C: Km(Acetylthiocholine) 0.00025 M, kcat(Acetylthiocholine) 250 s^-1, kcat/Km(Acetylthiocholine) 1e+06 M^-1 s^-1
  values for mutant E202A, pH 8.0, 27.0 °C: Km(Acetylthiocholine) 0.00066 M, kcat(Acetylthiocholine) 166.7 s^-1, kcat/Km(Acetylthiocholine) 3.333e+05 M^-1 s^-1
  values for mutant W286A, pH 8.0, 27.0 °C: Km(Acetylthiocholine) 0.00028 M, kcat(Acetylthiocholine) 6667 s^-1, kcat/Km(Acetylthiocholine) 2.383e+07 M^-1 s^-1
  values for mutant Y337F, pH 8.0, 27.0 °C: Km(Acetylthiocholine) 0.00019 M, kcat(Acetylthiocholine) 6167 s^-1, kcat/Km(Acetylthiocholine) 3.25e+07 M^-1 s^-1
  values for mutant Y337A, pH 8.0, 27.0 °C: Km(Acetylthiocholine) 0.00014 M, kcat(Acetylthiocholine) 1667 s^-1, kcat/Km(Acetylthiocholine) 1.183e+07 M^-1 s^-1
  values for mutant F338A, pH 8.0, 27.0 °C: Km(Acetylthiocholine) 0.00027 M, kcat(Acetylthiocholine) 2833 s^-1, kcat/Km(Acetylthiocholine) 1.05e+07 M^-1 s^-1
  values for mutant Y341A, pH 8.0, 27.0 °C: Km(Acetylthiocholine) 0.0004 M, kcat(Acetylthiocholine) 5333 s^-1, kcat/Km(Acetylthiocholine) 1.333e+07 M^-1 s^-1
Homo sapiens: acetylcholinesterase (EC 3.1.1.7), ACHE (P22303). Source: Acetylcholinesterase Peripheral Anionic Site Degeneracy Conferred by Amino Acid Arrays Sharing a Common Core (PMID 8119978).
  - H2O + Acetylthiocholine => Thiocholine + Acetate; rate law Michaelis-Menten; recombinant; pH 8, 27 °C; Km(Acetylthiocholine) 0.00012 M, kcat/Km(Acetylthiocholine) 5.833e+07 M^-1 s^-1, kcat 7000 s^-1
  - Acetylthiocholine + H2O => Acetate + Thiocholine
  - H2O + Acetylthiocholine => Thiocholine + Acetate
  - H2O + Acetylthiocholine => Thiocholine + Acetate; inhibited by Decamethonium; rate law Competitive inhibition; recombinant; pH 8, 27 °C; kcat 7000 s^-1, Km(Acetylthiocholine) 0.00012 M, Ki(Decamethonium) 6e-06 M, kcat/Km(Acetylthiocholine) 5.833e+07 M^-1 s^-1
  - Acetylthiocholine + H2O => Thiocholine + Acetate; inhibited by Edrophonium
  - H2O + Acetylthiocholine => Thiocholine + Acetate; inhibited by Edrophonium
  - H2O + Acetylthiocholine => Thiocholine + Acetate; inhibited by Hexamethonium
  - Acetylthiocholine + H2O => Acetate + Thiocholine; inhibited by Edrophonium
  - Acetylthiocholine + H2O => Thiocholine + Acetate; inhibited by BW 284 C 51
  - H2O + Acetylthiocholine => Acetate + Thiocholine; inhibited by Hexamethonium
  - H2O + Acetylthiocholine => Thiocholine + Acetate; inhibited by BW 284 C 51
  - H2O + Acetylthiocholine => Acetate + Thiocholine; inhibited by Edrophonium
  - H2O + Acetylthiocholine => Thiocholine + Acetate; inhibited by Decamethonium
  - Acetylthiocholine + H2O => Thiocholine + Acetate; inhibited by Propidium
  - H2O + Acetylthiocholine => Acetate + Thiocholine; inhibited by Decamethonium
  - Acetylthiocholine + H2O => Acetate + Thiocholine; inhibited by Propidium
  - H2O + Acetylthiocholine => Acetate + Thiocholine; inhibited by Propidium
  - Acetylthiocholine + H2O => Thiocholine + Acetate; inhibited by Hexamethonium
  - Acetylthiocholine + H2O => Acetate + Thiocholine; inhibited by Decamethonium
  - Acetylthiocholine + H2O => Acetate + Thiocholine; inhibited by Hexamethonium
Homo sapiens: acetylcholinesterase (EC 3.1.1.7), ACHE (P22303). Source: Dissection of the human acetylcholinesterase active center determinants of substrate specificity. Identification of residues constituting the anionic site, the hydrophobic site, and the acyl pocket (PMID 8349597).
  - H2O + Acetylthiocholine => Thiocholine + Acetate; rate law Michaelis-Menten; recombinant; pH 8, 27 °C; kcat/Km(Acetylthiocholine) 4.4e+07 M^-1 s^-1, Km(Acetylthiocholine) 0.00014 M, kcat 6167 s^-1
  - Acetylthiocholine + H2O => Thiocholine + Acetate
  - Acetylthiocholine + H2O => Thiocholine + Acetate; inhibited by Edrophonium; rate law Competitive inhibition (rev); recombinant; pH 8, 27 °C; Ki(Edrophonium) 3e-07 M, Km(Acetylthiocholine) 0.00014 M, concentration(Edrophonium) 0 to 0.00015 M
  - Acetylthiocholine + H2O => Acetate + Thiocholine; inhibited by Edrophonium
  - H2O + Acetylthiocholine => Thiocholine + Acetate; inhibited by Edrophonium
  - Acetylthiocholine + H2O => Acetate + Thiocholine; inhibited by Propidium; rate law Mixed inhibition; recombinant; pH 8, 27 °C; Km(Acetylthiocholine) 0.00014 M, concentration(Acetylthiocholine) 2e-05 to 0.025 M, Ki(Propidium) 1.8e-06 M, concentration(Propidium) 0 to 1e-05 M, Ki(Propidium) 1.4e-06 M, kcat 6167 s^-1
  - H2O + Acetylthiocholine => Thiocholine + Acetate; inhibited by Propidium
  - H2O + Acetylthiocholine => Acetate + Thiocholine; inhibited by Propidium
  - Acetylthiocholine + H2O => Acetate + Thiocholine
  - H2O + Acetylthiocholine => Thiocholine + Acetate
  - H2O + Acetylthiocholine => Acetate + Thiocholine
Homo sapiens: cholinesterase (EC 3.1.1.8), BCHE (P06276). Source: Dissection of the human acetylcholinesterase active center determinants of substrate specificity. Identification of residues constituting the anionic site, the hydrophobic site, and the acyl pocket (PMID 8349597).
  - H2O + Acetylthiocholine => Thiocholine + Acetate; rate law Michaelis-Menten; pH 8, 27 °C; kcat/Km(Acetylthiocholine) 2.383e+07 M^-1 s^-1, Km(Acetylthiocholine) 3.5e-05 M, kcat 833.3 s^-1
Mus musculus: acetylcholinesterase (EC 3.1.1.7), Ache (P21836). Source: Three distinct domains in the cholinesterase molecule confer selectivity for acetyl- and butyrylcholinesterase inhibitors (PMID 8218285).
  - H2O + Acetylthiocholine => Thiocholine + Acetate; rate law Ternary Complex Mechanism; recombinant; pH 7, 22 °C; kcat/Km(Acetylthiocholine) 5e+07 M^-1 s^-1, concentration(Acetylthiocholine) 1e-05 to 0.1 M, Ki(Acetylthiocholine) 0.015 ± 0.002 M, kcat 2333 ± 166.7 s^-1, Km(Acetylthiocholine) 4.6e-05 ± 3e-06 M, unknown 0.23 ± 0.01, concentration(unknown compound) 5e-09 to 5e-08 M
  - H2O + Acetylthiocholine => Acetate + Thiocholine; kcat 2167 ± 333.3 s^-1, unknown 0.18 ± 0.13, Ki(Acetylthiocholine) 0.035 ± 0.018 M, Km(Acetylthiocholine) 0.00011 ± 2e-05 M, concentration(Enzyme) 5e-09 to 5e-08 M, concentration(Acetylthiocholine) 1e-05 to 0.1 M, kcat/Km(Acetylthiocholine) 2e+07 M^-1 s^-1
  - H2O + Acetylthiocholine => Thiocholine + Acetate; concentration(Acetylthiocholine) 1e-05 to 0.1 M, Ki(Acetylthiocholine) 0.53 ± 0.17 M, kcat/Km(Acetylthiocholine) 1.05e+06 M^-1 s^-1, unknown 0, kcat 1400 ± 183.3 s^-1, concentration(Enzyme) 5e-09 to 5e-08 M, Km(Acetylthiocholine) 0.0013 ± 0.00014 M
  - Acetylthiocholine + H2O => Acetate + Thiocholine; kcat 1833 ± 500 s^-1, unknown 0.35 ± 0.09, kcat/Km(Acetylthiocholine) 1.567e+07 M^-1 s^-1, Ki(Acetylthiocholine) 0.025 ± 0.013 M, concentration(Enzyme) 5e-09 to 5e-08 M, Km(Acetylthiocholine) 0.00012 ± 2.1e-05 M, concentration(Acetylthiocholine) 1e-05 to 0.1 M
  - Acetylthiocholine + H2O => Thiocholine + Acetate; concentration(Acetylthiocholine) 1e-05 to 0.1 M, kcat 2667 ± 500 s^-1, concentration(Enzyme) 5e-09 to 5e-08 M, kcat/Km(Acetylthiocholine) 6.333e+06 M^-1 s^-1, unknown 0.24 ± 0.06, Ki(Acetylthiocholine) 0.023 ± 0.008 M, Km(Acetylthiocholine) 0.00042 ± 6e-05 M
  - H2O + Acetylthiocholine => Acetate + Thiocholine; Ki(Acetylthiocholine) 0.021 ± 0.013 M, Km(Acetylthiocholine) 9.5e-05 ± 1.1e-05 M, concentration(Enzyme) 5e-09 to 5e-08 M, unknown 0.65 ± 0.05, kcat 1567 ± 333.3 s^-1, kcat/Km(Acetylthiocholine) 1.65e+07 M^-1 s^-1, concentration(Acetylthiocholine) 1e-05 to 0.1 M
  - H2O + Acetylthiocholine => Acetate + Thiocholine; Ki(Acetylthiocholine) 0.013 ± 0.008 M, kcat/Km(Acetylthiocholine) 4.667e+06 M^-1 s^-1, Km(Acetylthiocholine) 0.00067 ± 0.0002 M, concentration(Acetylthiocholine) 1e-05 to 0.1 M, kcat 3167 ± 500 s^-1, concentration(Enzyme) 5e-09 to 5e-08 M, unknown 0.26 ± 0.05
  - H2O + Acetylthiocholine => Acetate + Thiocholine; Ki(Acetylthiocholine) 0.066 ± 0.017 M, kcat/Km(Acetylthiocholine) 3.833e+06 M^-1 s^-1, concentration(Enzyme) 5e-09 to 5e-08 M, unknown 0, kcat 2667 ± 500 s^-1, concentration(Acetylthiocholine) 1e-05 to 0.1 M, Km(Acetylthiocholine) 0.0007 ± 0.00017 M
  - H2O + Acetylthiocholine => Acetate + Thiocholine; Km(Acetylthiocholine) 0.00085 ± 0.00013 M, unknown 0.24 ± 0.02, Ki(Acetylthiocholine) 0.01 ± 0.003 M, kcat 3500 ± 1000 s^-1, kcat/Km(Acetylthiocholine) 4.167e+06 M^-1 s^-1, concentration(Acetylthiocholine) 1e-05 to 0.1 M
  - Acetylthiocholine + H2O => Thiocholine + Acetate; Ki(Acetylthiocholine) 0.014 ± 0.006 M, concentration(Acetylthiocholine) 1e-05 to 0.1 M, kcat 2500 ± 500 s^-1, unknown 0.27 ± 0.05, kcat/Km(Acetylthiocholine) 1.117e+07 M^-1 s^-1, Km(Acetylthiocholine) 0.00023 ± 4.3e-05 M
  - Acetylthiocholine + H2O => Acetate + Thiocholine; kcat 2333 ± 333.3 s^-1, unknown 0, Ki(Acetylthiocholine) 0.075 ± 0.01 M, concentration(Acetylthiocholine) 1e-05 to 0.1 M, kcat/Km(Acetylthiocholine) 3.833e+05 M^-1 s^-1, Km(Acetylthiocholine) 0.0061 ± 0.00073 M
  - Acetylthiocholine + H2O => Acetate + Thiocholine; kcat 2500 ± 166.7 s^-1, unknown 0, Km(Acetylthiocholine) 0.0021 ± 0.0003 M, kcat/Km(Acetylthiocholine) 1.183e+06 M^-1 s^-1, Ki(Acetylthiocholine) 0.082 ± 0.014 M, concentration(Acetylthiocholine) 1e-05 to 0.1 M
  - Acetylthiocholine + H2O => Thiocholine + Acetate; concentration(Acetylthiocholine) 1e-05 to 0.1 M, Km(Acetylthiocholine) 1.7e-05 ± 3e-06 M, kcat/Km(Acetylthiocholine) 6e+06 M^-1 s^-1, Ki(Acetylthiocholine) 0.027 ± 0.009 M, unknown 0, kcat 101.7 ± 33.33 s^-1
  - H2O + Acetylthiocholine => Thiocholine + Acetate; unknown 0, Ki(Acetylthiocholine) 0.46 ± 0.12 M, Km(Acetylthiocholine) 5.8e-05 ± 6e-06 M, kcat/Km(Acetylthiocholine) 1.117e+07 M^-1 s^-1, kcat 650 ± 216.7 s^-1, concentration(Acetylthiocholine) 1e-05 to 0.1 M
  - H2O + Acetylthiocholine => Acetate + Thiocholine; Km(Acetylthiocholine) 0.00011 ± 1.6e-05 M, Ki(Acetylthiocholine) 0.029 ± 0.021 M, concentration(Enzyme) 5e-09 to 5e-08 M, kcat 866.7 ± 266.7 s^-1, kcat/Km(Acetylthiocholine) 7.667e+06 M^-1 s^-1, unknown 0.59 ± 0.08, concentration(Acetylthiocholine) 1e-05 to 0.1 M
  - Acetylthiocholine + H2O => Acetate + Thiocholine; concentration(Enzyme) 5e-09 to 5e-08 M, Ki(Acetylthiocholine) 0.01 ± 0.002 M, Km(Acetylthiocholine) 5.3e-05 ± 5e-06 M, concentration(Acetylthiocholine) 1e-05 to 0.1 M, kcat 1133 ± 433.3 s^-1, kcat/Km(Acetylthiocholine) 2.167e+07 M^-1 s^-1, unknown 0.42 ± 0.03
  - H2O + Acetylthiocholine => Thiocholine + Acetate; kcat 383.3 ± 166.7 s^-1, concentration(Acetylthiocholine) 1e-05 to 0.1 M, concentration(Enzyme) 5e-09 to 5e-08 M, Ki(Acetylthiocholine) 1.3 ± 0.87 M, Km(Acetylthiocholine) 7.5e-05 ± 9e-06 M, unknown 0, kcat/Km(Acetylthiocholine) 5.167e+06 M^-1 s^-1
  - H2O + Acetylthiocholine => Acetate + Thiocholine; unknown 0.29 ± 0.06, kcat/Km(Acetylthiocholine) 1.667e+07 M^-1 s^-1, Ki(Acetylthiocholine) 0.027 ± 0.01 M, concentration(Enzyme) 5e-09 to 5e-08 M, concentration(Acetylthiocholine) 1e-05 to 0.1 M, Km(Acetylthiocholine) 0.00016 ± 2e-06 M, kcat 2833 ± 333.3 s^-1
  - Acetylthiocholine + H2O => Acetate + Thiocholine; unknown 0.39 ± 0.08, kcat/Km(Acetylthiocholine) 1.283e+07 M^-1 s^-1, Km(Acetylthiocholine) 0.00016 ± 1.5e-05 M, concentration(Acetylthiocholine) 1e-05 to 0.1 M, concentration(Enzyme) 5e-09 to 5e-08 M, Ki(Acetylthiocholine) 0.018 ± 0.008 M, kcat 2000 ± 666.7 s^-1
  - H2O + Acetylthiocholine => Acetate + Thiocholine; Ki(Acetylthiocholine) 0.062 ± 0.008 M, kcat/Km(Acetylthiocholine) 1.5e+07 M^-1 s^-1, concentration(Enzyme) 5e-09 to 5e-08 M, unknown 0, concentration(Acetylthiocholine) 1e-05 to 0.1 M, kcat 733.3 ± 116.7 s^-1, Km(Acetylthiocholine) 4.9e-05 ± 4e-06 M
  - H2O + Acetylthiocholine => Thiocholine + Acetate; concentration(Enzyme) 5e-09 to 5e-08 M, Ki(Acetylthiocholine) 0.043 ± 0.046 M, kcat/Km(Acetylthiocholine) 1.45e+06 M^-1 s^-1, kcat 250 ± 33.33 s^-1, Km(Acetylthiocholine) 0.000172 ± 6.4e-05 M, concentration(Acetylthiocholine) 1e-05 to 0.1 M, unknown 1.8 ± 0.3
  - H2O + Acetylthiocholine => Acetate + Thiocholine; concentration(Acetylthiocholine) 1e-05 to 0.1 M, kcat 1533 ± 133.3 s^-1, kcat/Km(Acetylthiocholine) 3e+07 M^-1 s^-1, Ki(Acetylthiocholine) 0.015 ± 0.004 M, concentration(Enzyme) 5e-09 to 5e-08 M, unknown 0.2 ± 0.16, Km(Acetylthiocholine) 5e-05 ± 8e-06 M
  - H2O + Acetylthiocholine => Thiocholine + Acetate; unknown 0, kcat 2667 ± 333.3 s^-1, concentration(Acetylthiocholine) 1e-05 to 0.1 M, kcat/Km(Acetylthiocholine) 5.333e+07 M^-1 s^-1, Km(Acetylthiocholine) 5e-05 ± 4e-06 M, concentration(Enzyme) 5e-09 to 5e-08 M, Ki(Acetylthiocholine) 0.046 ± 0.006 M
  - H2O + Acetylthiocholine => Thiocholine + Acetate; kcat 200 ± 16.67 s^-1, Km(Acetylthiocholine) 0.0002 ± 9.3e-05 M, kcat/Km(Acetylthiocholine) 9.833e+05 M^-1 s^-1, Ki(Acetylthiocholine) 0.083 ± 0.087 M, unknown 0.67 ± 0.08, concentration(Acetylthiocholine) 1e-05 to 0.1 M, concentration(Enzyme) 5e-09 to 5e-08 M
  - Acetylthiocholine + H2O => Acetate + Thiocholine; rate law Briggs-Haldane rate law; recombinant; pH 7, 22 °C; Ki(Acetylthiocholine) 0.038 M, concentration(unknown compound) 5e-09 to 5e-08 M, concentration(Acetylthiocholine) 1e-05 to 0.1 M, kcat 2333 ± 166.7 s^-1, Km(Acetylthiocholine) 3.9e-05 M
  - Acetylthiocholine + H2O => Thiocholine + Acetate; Ki(Acetylthiocholine) 0.073 M, kcat 1133 ± 433.3 s^-1, concentration(Enzyme) 5e-09 to 5e-08 M, concentration(Acetylthiocholine) 1e-05 to 0.1 M, Km(Acetylthiocholine) 4e-05 M
  - H2O + Acetylthiocholine => Thiocholine + Acetate; Km(Acetylthiocholine) 0.000357 M, concentration(Acetylthiocholine) 1e-05 to 0.1 M, kcat 250 ± 33.33 s^-1, concentration(Enzyme) 5e-09 to 5e-08 M
  - H2O + Acetylthiocholine => Acetate + Thiocholine; inhibited by BW 284 C 51; rate law Mixed inhibition; recombinant; pH 7, 22 °C; Ki(BW 284 C 51) 4.8e-09 ± 1.8e-09 M, Ki(BW 284 C 51) 2.8e-09 ± 1e-09 M, concentration(unknown compound) 5e-09 to 5e-08 M
  - Acetylthiocholine + H2O => Acetate + Thiocholine; inhibited by BW 284 C 51; Ki(BW 284 C 51) 2.4e-08 ± 9e-09 M, Ki(BW 284 C 51) 2.9e-08 ± 3e-09 M, concentration(Enzyme) 5e-09 to 5e-08 M
  - Acetylthiocholine + H2O => Acetate + Thiocholine; inhibited by BW 284 C 51; concentration(Enzyme) 5e-09 to 5e-08 M, Ki(BW 284 C 51) 2.3e-05 ± 6e-06 M, Ki(BW 284 C 51) 1.9e-06 ± 4e-07 M
  - Acetylthiocholine + H2O => Acetate + Thiocholine; inhibited by BW 284 C 51; Ki(BW 284 C 51) 6e-08 ± 3.1e-08 M, concentration(Enzyme) 5e-09 to 5e-08 M, Ki(BW 284 C 51) 1.6e-08 ± 2e-09 M, concentration(Acetylthiocholine) 0.0001 to 0.0005 M, concentration(BW 284 C 51) 0 to 5e-08 M
  - Acetylthiocholine + H2O => Acetate + Thiocholine; inhibited by BW 284 C 51; Ki(BW 284 C 51) 2.4e-07 ± 8e-08 M, Ki(BW 284 C 51) 4.9e-07 ± 9e-08 M, concentration(Enzyme) 5e-09 to 5e-08 M
  - H2O + Acetylthiocholine => Thiocholine + Acetate; inhibited by BW 284 C 51; Ki(BW 284 C 51) 1.9e-07 ± 8e-08 M, Ki(BW 284 C 51) 4.6e-07 ± 1.3e-07 M, concentration(Enzyme) 5e-09 to 5e-08 M
  - H2O + Acetylthiocholine => Acetate + Thiocholine; inhibited by BW 284 C 51; Ki(BW 284 C 51) 1.6e-06 ± 4e-07 M, Ki(BW 284 C 51) 2.9e-06 ± 1.1e-06 M, concentration(Enzyme) 5e-09 to 5e-08 M
  - H2O + Acetylthiocholine => Acetate + Thiocholine; inhibited by BW 284 C 51; Ki(BW 284 C 51) 3.1e-06 ± 1e-07 M, Ki(BW 284 C 51) 1.2e-05 ± 5e-06 M, concentration(Enzyme) 5e-09 to 5e-08 M
  - Acetylthiocholine + H2O => Acetate + Thiocholine; inhibited by BW 284 C 51; concentration(Enzyme) 5e-09 to 5e-08 M, Ki(BW 284 C 51) 5.2e-05 ± 2e-05 M, Ki(BW 284 C 51) 1.6e-05 ± 2e-06 M
  - H2O + Acetylthiocholine => Acetate + Thiocholine; inhibited by BW 284 C 51; Ki(BW 284 C 51) 1.2e-05 ± 3e-06 M, concentration(Enzyme) 5e-09 to 5e-08 M, Ki(BW 284 C 51) 4.1e-06 ± 1.8e-06 M
  - H2O + Acetylthiocholine => Acetate + Thiocholine; inhibited by BW 284 C 51; Ki(BW 284 C 51) 0.001 ± 0.00024 M, concentration(Enzyme) 5e-09 to 5e-08 M, Ki(BW 284 C 51) 0.00078 ± 2.8e-05 M
  - H2O + Acetylthiocholine => Thiocholine + Acetate; inhibited by BW 284 C 51; Ki(BW 284 C 51) 0.00017 ± 6e-06 M, concentration(Enzyme) 5e-09 to 5e-08 M, Ki(BW 284 C 51) 0.00069 ± 1.8e-05 M
  - H2O + Acetylthiocholine => Acetate + Thiocholine; inhibited by Propidium; rate law Mixed inhibition; recombinant; pH 7, 22 °C; Ki(Propidium) 5.3e-06 ± 1.8e-06 M, Ki(Propidium) 2.2e-06 ± 7e-07 M, concentration(unknown compound) 5e-09 to 5e-08 M
  - H2O + Acetylthiocholine => Thiocholine + Acetate; inhibited by Propidium; Ki(Propidium) 0.00017 ± 3.3e-05 M, concentration(Enzyme) 5e-09 to 5e-08 M, Ki(Propidium) 1.8e-05 ± 5e-06 M
  - Acetylthiocholine + H2O => Acetate + Thiocholine; inhibited by Propidium; Ki(Propidium) 8.7e-06 ± 2.1e-06 M, Ki(Propidium) 3.4e-05 ± 1.1e-05 M, concentration(Enzyme) 5e-09 to 5e-08 M
  - H2O + Acetylthiocholine => Acetate + Thiocholine; inhibited by Propidium; concentration(Enzyme) 5e-09 to 5e-08 M, Ki(Propidium) 6.6e-05 ± 1.8e-05 M, Ki(Propidium) 1.3e-05 ± 6e-06 M
  - H2O + Acetylthiocholine => Acetate + Thiocholine; inhibited by Propidium; Ki(Propidium) 0.00062 ± 0.00017 M, Ki(Propidium) 0.00096 M, concentration(Enzyme) 5e-09 to 5e-08 M
  - H2O + Acetylthiocholine => Thiocholine + Acetate; inhibited by Propidium; Ki(Propidium) 3.5e-05 ± 7e-06 M, concentration(Enzyme) 5e-09 to 5e-08 M, Ki(Propidium) 0.00012 ± 4.4e-05 M
  - H2O + Acetylthiocholine => Thiocholine + Acetate; inhibited by Propidium; concentration(Enzyme) 5e-09 to 5e-08 M, Ki(Propidium) 0.0017 ± 0.0013 M, Ki(Propidium) 0.0006 ± 5.4e-05 M
  - Acetylthiocholine + H2O => Acetate + Thiocholine; inhibited by Propidium; concentration(Enzyme) 5e-09 to 5e-08 M, Ki(Propidium) 0.0022 M, Ki(Propidium) 0.0015 ± 0.00036 M
  - H2O + Acetylthiocholine => Acetate + Thiocholine; inhibited by Propidium; Ki(Propidium) 0.00023 ± 8.4e-05 M, concentration(Enzyme) 5e-09 to 5e-08 M, Ki(Propidium) 0.00047 ± 0.00021 M
  - Acetylthiocholine + H2O => Acetate + Thiocholine; inhibited by Propidium; Ki(Propidium) 0.00052 ± 0.00019 M, Ki(Propidium) 0.00023 M, concentration(Enzyme) 5e-09 to 5e-08 M
  - Acetylthiocholine + H2O => Acetate + Thiocholine; inhibited by Propidium; concentration(Enzyme) 5e-09 to 5e-08 M, Ki(Propidium) 0.0032 ± 0.0016 M, Ki(Propidium) 0.0019 ± 0.00076 M
  - H2O + Acetylthiocholine => Thiocholine + Acetate; inhibited by Propidium; Ki(Propidium) 0.0011 ± 0.00043 M, concentration(Enzyme) 5e-09 to 5e-08 M, Ki(Propidium) 0.0027 ± 0.0012 M
  - H2O + Acetylthiocholine => Acetate + Thiocholine; inhibited by Decamethonium; rate law Mixed inhibition; recombinant; pH 7, 22 °C; Ki(Decamethonium) 3.1e-05 ± 1.6e-05 M, concentration(unknown compound) 5e-09 to 5e-08 M, Ki(Decamethonium) 3.5e-06 ± 1.6e-06 M
  - H2O + Acetylthiocholine => Acetate + Thiocholine; inhibited by Decamethonium; Ki(Decamethonium) 2.2e-05 ± 6e-06 M, Ki(Decamethonium) 9.5e-05 ± 2.2e-05 M, concentration(Enzyme) 5e-09 to 5e-08 M
  - Acetylthiocholine + H2O => Acetate + Thiocholine; inhibited by Decamethonium; concentration(Enzyme) 5e-09 to 5e-08 M, Ki(Decamethonium) 0.00083 ± 0.00013 M, Ki(Decamethonium) 0.003 ± 0.00067 M
  - H2O + Acetylthiocholine => Thiocholine + Acetate; inhibited by Decamethonium; Ki(Decamethonium) 6.8e-05 ± 2e-06 M, Ki(Decamethonium) 2.6e-05 ± 6e-06 M, concentration(Enzyme) 5e-09 to 5e-08 M
  - H2O + Acetylthiocholine => Thiocholine + Acetate; inhibited by Decamethonium; Ki(Decamethonium) 0.0013 ± 0.0009 M, concentration(Enzyme) 5e-09 to 5e-08 M, Ki(Decamethonium) 0.00039 ± 9e-05 M
  - Acetylthiocholine + H2O => Thiocholine + Acetate; inhibited by Decamethonium; Ki(Decamethonium) 0.00013 ± 1.4e-05 M, concentration(Enzyme) 5e-09 to 5e-08 M, Ki(Decamethonium) 0.00051 ± 0.00018 M
  - Acetylthiocholine + H2O => Acetate + Thiocholine; inhibited by Decamethonium; Ki(Decamethonium) 0.0016 ± 0.0005 M, concentration(Enzyme) 5e-09 to 5e-08 M, Ki(Decamethonium) 0.0077 ± 0.0025 M
  - Acetylthiocholine + H2O => Acetate + Thiocholine; inhibited by Decamethonium; concentration(Enzyme) 5e-09 to 5e-08 M, Ki(Decamethonium) 0.0066 ± 0.0022 M, Ki(Decamethonium) 0.002 ± 0.00021 M
  - Acetylthiocholine + H2O => Thiocholine + Acetate; inhibited by Decamethonium; concentration(Enzyme) 5e-09 to 5e-08 M, Ki(Decamethonium) 0.01 ± 0.007 M, Ki(Decamethonium) 0.004 ± 0.001 M